MNXR169208: hypoxia-inducible factor-proline dioxygenase

Reaction: L-prolyl-[hypoxia-inducible factor alpha subunit] (MNXM1090413) + 2-oxoglutarate (MNXM1368744) + O2 (MNXM735438) = trans-4-hydroxy-L-prolyl-[hypoxia-inducible factor alpha subunit] (MNXM1090414) + CO2 (MNXM13) + succinate (MNXM25)
Not balanced or not checked.
Compounds:
- L-prolyl-[hypoxia-inducible factor alpha subunit] (MNXM1090413; rheaG:12093)
- 2-oxoglutarate (MNXM1368744; chebi:16810), C5H4O5, charge -2, SMILES O=C([O-])CCC(=O)C(=O)[O-]
- O2 (MNXM735438; chebi:15379), O2, charge 0, SMILES O=O
- trans-4-hydroxy-L-prolyl-[hypoxia-inducible factor alpha subunit] (MNXM1090414; rheaG:12094)
- CO2 (MNXM13; chebi:16526), CO2, charge 0, SMILES O=C=O
- succinate (MNXM25; chebi:30031), C4H4O4, charge -2, SMILES O=C([O-])CCC(=O)[O-]
EC numbers: 1.14.11.29 (hypoxia-inducible factor-proline dioxygenase)

The same reaction in each source database:
- Rhea 48400: L-prolyl-[hypoxia-inducible factor alpha subunit] + 2-oxoglutarate + O2 = trans-4-hydroxy-L-prolyl-[hypoxia-inducible factor alpha subunit] + succinate + CO2
